EC 3.2.1.4: cellulase (BRENDA) (part 8 of 49)
Reaction: endohydrolysis of (1->4)-beta-D-glucosidic linkages in cellulose, lichenin and cereal beta-D-glucans

Substrates and products (continued):
- beta-D-glucan + H2O -> ?; Thermochaetoides thermophila [Chen 2018a]
- beta-glucan + H2O -> ?; Orpinomyces joyonii, Bacillus sp. (in: Bacteria), Bacillus sp. (in: Bacteria) HR68, Bacillus sp. (in: Bacteria) CH43, Clostridium cellulovorans, Bacillus mycoides, Bacillus mycoides S122C, Thermotoga maritima, Paenibacillus barcinonensis, Paenibacillus barcinonensis MG7, Phanerodontia chrysosporium, Neurospora crassa, Neurospora crassa DSM 1257, Fomitopsis palustris, Fomitopsis palustris FFPRI 0507, Acetivibrio thermocellus, Gloeophyllum trabeum, Thermothelomyces thermophilus, Talaromyces verruculosus, Talaromyces verruculosus DSM 2263, Talaromyces verruculosus NRRL 1050, Talaromyces verruculosus CBS 388.48, Talaromyces verruculosus ATCC 10513, Talaromyces verruculosus IMI 040039 [Ye 2001, Mawadza 2000, Arai 2006, Balasubramanian 2012, Cheng 2012, Asha 2012, Huy 2016a, Kadowaki 2015, Cha 2018, Nath 2019, Berto 2019, Bashirova 2019]
- beta-glucan + H2O -> ? (24.6% of the activity with carboxymethylcellulose); Bacillus amyloliquefaciens, Bacillus amyloliquefaciens DL-3 [Lee 2008]
- beta-glucan + H2O -> ? (400% of the activity with carboxymethyl cellulose); Thermosipho sp. LD-2008 [Dipasquale 2014]
- beta-glucan + H2O -> ? (and lichenan, preferred substrates); Bacillus subtilis, Bacillus subtilis AS3 [Deka 2013]
- beta-glucan + H2O -> ? (degree of hydrolysis reaches 10%, products are oligosaccharides with degree of polymerization 2-10); Talaromyces verruculosus [Merzlov 2015]
- beta-glucan + H2O -> ? (endoglucanase EG25); Chrysosporium lucknowense [Bukhtojarov 2004a]
- beta-glucan + H2O -> ? (endoglucanase EG28); Chrysosporium lucknowense [Bukhtojarov 2004a]
- beta-glucan + H2O -> ? (endoglucanase EG44); Chrysosporium lucknowense [Bukhtojarov 2004a]
- beta-glucan + H2O -> ? (endoglucanase EG47); Chrysosporium lucknowense [Bukhtojarov 2004b]
- beta-glucan + H2O -> ? (endoglucanase EG51); Chrysosporium lucknowense [Bukhtojarov 2004b]
- beta-glucan + H2O -> ? (endoglucanase EG60); Chrysosporium lucknowense [Bukhtojarov 2004b]
- beta-glucan + H2O -> ? (from Hordeum vulgare); Bispora sp. MEY-1 [Luo 2010]
- beta-glucan + H2O -> cellotriose + ?; Phanerodontia chrysosporium [Huy 2016b]
- birchwood xylan + H2O -> ?; Rasamsonia emersonii [Wang 2014]
- birchwood xylan + H2O -> ? (2% of the activity with carboxymethyl cellulose); Ganoderma lucidum [Manavalan 2015]
- birchwood xylan + H2O -> ? (44% of the activity with carboxymethylcellulose); uncultured microorganism [Cheng 2016]
- birchwood xylan + H2O -> ? (fusion enzyme (EG-M-Xyn) of endoglucanase (cellulase) from Teleogryllus emma and xylanase from Thermomyces lanuginosus); Teleogryllus emma [Chen 2018b]
- birchwood xylan + H2O -> ? (hydrolysed at 73% compared to the hydrolysis of carboxymethylcellulose); Saccharolobus solfataricus [Maurelli 2008]
- birchwood xylan + H2O -> ? (product: 88% saccharification within 36 h, preparation containing cellulase and xylanase); Thermoascus aurantiacus, Thermoascus aurantiacus RCKK [Jain 2015a]
- carboxymethyl cellulose + H2O -> ?; Ampullaria crossean, [Eubacterium] cellulosolvens, Thermobifida fusca, Thermobifida fusca Cel9A, Beltraniella portoricensis, Bacillus sp. (in: Bacteria), Bacillus sp. (in: Bacteria) HSH-810, Komagataeibacter xylinus, Lyrodus pedicellatus, Trichoderma longibrachiatum, Salipaludibacillus agaradhaerens, Salipaludibacillus agaradhaerens JAM-KU023, uncultured microorganism, Trichoderma viride, Acidothermus cellulolyticus, Acidothermus cellulolyticus E1, Trametes hirsuta, Pyrococcus horikoshii, Aspergillus aculeatus, Volvariella volvacea, Gymnascella citrina, Trichoderma reesei, Staphylotrichum coccosporum, Staphylotrichum coccosporum NBRC 31817, Bursaphelenchus xylophilus, Thermobifida fusca Cel6A, Caecomyces sp. CR4, Coptotermes formosanus, Rhizobium leguminosarum bv. trifolii, Rhizobium leguminosarum bv. trifolii ANU843, Cryptococcus sp. S-2, Cellulomonas fimi, Reticulitermes speratus, Coprinopsis cinerea, uncultured rumen bacterium, Streptomyces ruber, Desulfurococcaceae archaeon EBI-244, Pyrococcus horikoshii DSM 12428, Saccharolobus solfataricus, Saccharolobus solfataricus P2, Rhizopus arrhizus, Rhizopus arrhizus CCT 7560, Trichoderma reesei QM 9414, Rasamsonia emersonii, Artemia salina, Thermotoga maritima, Bacillus amyloliquefaciens, Thermotoga maritima DSM 3109, Bacillus sp. (in: Bacteria) BG-CS10, Bacillus subtilis, Bacillus subtilis LFS3, Batocera horsfieldi, Bacillus pumilus, Bacillus pumilus S124A, Pyrococcus furiosus, Paenibacillus barcinonensis, Paenibacillus barcinonensis MG7, Bacillus amyloliquefaciens DL-3, Bacillus subtilis AS3, Thermosipho sp. LD-2008, Aspergillus fumigatus, Actinomyces sp. 40, Actinomyces sp. 40 Korean Native Goat 40, Gracilibacillus sp., Gracilibacillus sp. SK1, Bacillus vallismortis, Bacillus vallismortis RG-07, uncultured bacterium, bacterium enrichment culture, Clostridium cellulovorans, Clostridium cellulovorans DSM 3052, Bacillus subtilis KG10, Ganoderma lucidum, Phanerodontia chrysosporium, Bacillus subtilis JS2004, Neurospora crassa, Neurospora crassa DSM 1257, Xanthomonas sp. EC102, uncultured bacterium consortium XM70, Cordyceps sp., Phialophora sp. CGMCC 3328, Thermochaetoides thermophila, Thermothielavioides terrestris, Talaromyces verruculosus, [Humicola] grisea var. thermoidea, Thermothelomyces thermophilus, Thermoascus aurantiacus, Thermoascus aurantiacus RBB-1, Aspergillus fumigatus M.7.1, Thermothelomyces thermophilus M.7.7, Humicola insolens, Mycothermus thermophilus, Mycothermus thermophilus MTCC 4520, Thermothelomyces thermophilus JCP 1-4, Pyrococcus horikoshii OT-3, Thermotoga petrophila, Thermotoga petrophila DSM 13995, Bacillus licheniformis, Bacillus licheniformis NCIMB 9375, Bacillus licheniformis Gibson 46, Bacillus licheniformis JCM 2505, Bacillus licheniformis NRRL NRS-1264, Bacillus licheniformis NBRC 12200, Bacillus licheniformis ATCC 14580, Bacillus licheniformis DSM 13, Aspergillus tubingensis, Aspergillus tubingensis NKBP-55, Geobacillus thermodenitrificans, Geobacillus thermodenitrificans T12, Aspergillus glaucus, Aspergillus glaucus CCHA, Pseudoalteromonas sp. DY3, Talaromyces verruculosus DSM 2263, Talaromyces verruculosus NRRL 1050, Talaromyces verruculosus CBS 388.48, Talaromyces verruculosus ATCC 10513, Talaromyces verruculosus IMI 040039, Bacillus sp. SR22, Saccharolobus shibatae, Saccharolobus shibatae B12, Saccharolobus shibatae DSM 5389, Thermochaetoides thermophila IMI 039719, Thermochaetoides thermophila DSM 1495, Thermochaetoides thermophila CBS 144.50, Thermobia domestica, Ctenolepisma longicaudatum [Wang 2003, Yoda 2005, Zhou 2004, Larsson 2005, Baba 2005, Kim 2005, Ito 2004, Xu 2004, Saad 2004, Hirasawa 2006, Feng 2007, Liu 2006a, Sun 2007, Nozaki 2007, Kim 2007, Naika 2007, Wu 2007, Jabbar 2008, Kang 2007b, Liu 2006b, Koga 2008, Shibuya 2008, Gray 2009, Matsui 2008, Zhang 2009]
- carboxymethyl cellulose + H2O -> ?; further papers [Robledo 2008, Thongekkaew 2008, Cockburn 2010, Ni 2010, Liu 2010, Bao 2011, El-Sersy 2010, Ximenes 2011, Graham 2011, Ando 2002, Klose 2012, Kupski 2014, Wang 2014, Zin 2014, McCleary 2014, Zhang 2012, Rawat 2012, Xia 2013, Balasubramanian 2014, Kishishita 2015, Asha 2012, Vu 2012, Chen 2013, Deka 2013, Dipasquale 2014]
- carboxymethyl cellulose + H2O -> ?; further papers [Mehboob 2014, Kim 2016a, Yu 2015, Gaur 2015, Chong 2014a, Leis 2015, Wang 2015, Kim 2016b, Kowsalya 2014, Manavalan 2015, Huy 2016a, Zafar 2014, Kadowaki 2015, Zhang 2015b, Woo 2014, Okano 2015, Zhao 2015, Shrestha 2015, Zhao 2012, Raza 2009, Kvesitadze 1995, Merzlov 2015, Takashima 1996, Margaritis 1981, Dave 2015]
- carboxymethyl cellulose + H2O -> ?; further papers [Moretti 2012, Arifoglu 2000, Kaur 2006, Silva 2013, de Cassia Pereira 2015, Huy 2016b, Datta 2010, Ul Haq 2015, de Araujo 2019, Prajapati 2018, Zanchetta 2018, Daas 2018, Khalili Ghadikolaei 2018, Li 2018a, Basit 2018, Bashirova 2019, Dos Santos 2018, Boyce 2018, Li 2018b, Pothula 2019, Li 2018c]
- carboxymethyl cellulose + H2O -> ? (1% w/v CMC-Na); Thermochaetoides thermophila [Hua 2018]
- carboxymethyl cellulose + H2O -> ? (13.6% of the activity with barley beta-glucan); Humicola insolens, Humicola insolens Y1 [Xu 2015b]
- carboxymethyl cellulose + H2O -> ? (18.6% of the activity with barley beta-glucan); Aspergillus fischeri, Aspergillus fischeri P1 [Liu 2015]
- carboxymethyl cellulose + H2O -> ? (2% solution); Amphobotrys ricini, Amphobotrys ricini URM 5627 [Silva 2018]

References:
[Ye 2001] Ye, X.Y.; Ng, T.B.; Cheng, K.J. Purification and characterization of a cellulase from the ruminal fungus Orpinomyces joyonii cloned in Escherichia coli (2001), Int. J. Biochem. Cell Biol., 33, 87-94.
[Mawadza 2000] Mawadza, C.; Hatti-Kaul, R.; Zvauya, R.; Mattiasson, B. Purification and characterization of cellulases produced by two Bacillus strains (2000), J. Biotechnol., 83, 177-187.
[Wang 2003] Wang, J.; Ding, M.; Li, Y.H.; Chen, Q.X.; Xu, G.J.; Zhao, F.K. A monovalent anion affected multi-functional cellulase EGX from the mollusca,Ampullaria crossean (2003), Protein Expr. Purif., 31, 108-114.
[Yoda 2005] Yoda, K.; Toyoda, A.; Mukoyama, Y.; Nakamura, Y.; Minato, H. Cloning, sequencing, and expression of a Eubacterium cellulosolvens 5 gene encoding an endoglucanase (Cel5A) with novel carbohydrate-binding modules, and properties of Cel5A (2005), Appl. Environ. Microbiol., 71, 5787-5793.
[Zhou 2004] Zhou, W.; Irwin, D.C.; Escovar-Kousen, J.; Wilson, D.B. Kinetic studies of Thermobifida fusca Cel9A active site mutant enzymes (2004), Biochemistry, 43, 9655-9663.
[Larsson 2005] Larsson, A.M.; Bergfors, T.; Dultz, E.; Irwin, D.C.; Roos, A.; Driguez, H.; Wilson, D.B.; Jones, T.A. Crystal structure of Thermobifida fusca endoglucanase Cel6A in complex with substrate and inhibitor: the role of tyrosine Y73 in substrate ring distortion (2005), Biochemistry, 44, 12915-12922.
[Bukhtojarov 2004a] Bukhtojarov, F.E.; Ustinov, B.B.; Salanovich, T.N.; Antonov, A.I.; Gusakov, A.V.; Okunev, O.N.; Sinitsyn, A.P. Cellulase complex of the fungus Chrysosporium lucknowense: isolation and characterization of endoglucanases and cellobiohydrolases (2004), Biochemistry, 69, 542-551.
[Bukhtojarov 2004b] Bukhtojarov, F.E.; Ustinov, B.B.; Salanovich, T.N.; Antonov, A.I.; Gusakov, A.V.; Okunev, O.N.; Sinitsyn, A.P. Cellulase complex of the fungus Chrysosporium lucknowense: isolation and characterization of endoglucanases and cellobiohydrolases (2004), Biokhimiya, 69, 542-551.
[Baba 2005] Baba, Y.; Shimonaka, A.; Koga, J.; Murashima, K.; Kubota, H.; Kono, T. Purification and characterization of a new endo-1,4-beta-D-glucanase from Beltraniella portoricensis (2005), Biosci. Biotechnol. Biochem., 69, 1198-1201.
[Kim 2005] Kim, J.Y.; Hur, S.H.; Hong, J.H. Purification and characterization of an alkaline cellulase from a newly isolated alkalophilic Bacillus sp. HSH-810 (2005), Biotechnol. Lett., 27, 313-316.
[Ito 2004] Ito, F.; Amano, Y.; Nozaki, K.; Saxena, I.M.; Brown, M.R.; Kanda, T. Hydrolysis of water-soluble and water-insoluble cellulosic substrates by endo-beta-1,4-glucanase from Acetobacter xylinum (2004), J. Appl. Glycosci., 51, 297-301.
[Xu 2004] Xu, P.; Distel, D.L. Purification and characterization of an endo-1,4-beta-D-glucanase from the cellulolytic system of the wood-boring marine mollusk Lyrodus pedicellatus (Bivalvia: Teredinidae) (2004), Mar. Biol., 144, 947-953.
[Saad 2004] Saad, R.R.; Fawzi, E.M. Purification and some properties of an extracellular 1,4-beta-endoglucanase from Trichoderma longibrachiatum (2004), New Egypt. J. Microbiol., 8, 1-9.
[Hirasawa 2006] Hirasawa, K.; Uchimura, K.; Kashiwa, M.; Grant, W.D.; Ito, S.; Kobayashi, T.; Horikoshi, K. Salt-activated endoglucanase of a strain of alkaliphilic Bacillus agaradhaerens (2006), Antonie van Leeuwenhoek, 89, 211-219.
[Arai 2006] Arai, T.; Kosugi, A.; Chan, H.; Koukiekolo, R.; Yukawa, H.; Inui, M.; Doi, R.H. Properties of cellulosomal family 9 cellulases from Clostridium cellulovorans (2006), Appl. Microbiol. Biotechnol., 71, 654-660.
[Feng 2007] Feng, Y.; Duan, C.J.; Pang, H.; Mo, X.C.; Wu, C.F.; Yu, Y.; Hu, Y.L.; Wei, J.; Tang, J.L.; Feng, J.X. Cloning and identification of novel cellulase genes from uncultured microorganisms in rabbit cecum and characterization of the expressed cellulases (2007), Appl. Microbiol. Biotechnol., 75, 319-328.
[Liu 2006a] Liu, J.; Xia, W. Purification and characterization of a bifunctional enzyme with chitosanase and cellulase activity from commercial cellulase (2006), Biochem. Eng. J., 30, 82-87.
[Sun 2007] Sun, Y.; Cheng, J.J.; Himmel, M.E.; Skory, C.D.; Adney, W.S.; Thomas, S.R.; Tisserat, B.; Nishimura, Y.; Yamamoto, Y.T. Expression and characterization of Acidothermus cellulolyticus E1 endoglucanase in transgenic duckweed Lemna minor 8627 (2007), Biores. Technol., 98, 2866-2872.
[Lee 2008] Lee, Y.J.; Kim, B.K.; Lee, B.H.; Jo, K.I.; Lee, N.K.; Chung, C.H.; Lee, Y.C.; Lee, J.W. Purification and characterization of cellulase produced by Bacillus amyoliquefaciens DL-3 utilizing rice hull (2008), Biores. Technol., 99, 378-386.
[Nozaki 2007] Nozaki, K.; Seki, T.; Matsui, K.; Mizuno, M.; Kanda, T.; Amano, Y. Structure and characteristics of an endo-beta-1,4-glucanase, isolated from Trametes hirsuta, with high degradation to crystalline cellulose (2007), Biosci. Biotechnol. Biochem., 71, 2375-2382.
[Kim 2007] Kim, H.W.; Takagi, Y.; Hagihara, Y.; Ishikawa, K. Analysis of the putative substrate binding region of hyperthermophilic endoglucanase from Pyrococcus horikoshii (2007), Biosci. Biotechnol. Biochem., 71, 2585-2587.
[Naika 2007] Naika, G.S.; Kaul, P.; Prakash, V. Purification and characterization of a new endoglucanase from Aspergillus aculeatus (2007), J. Agric. Food Chem., 55, 7566-7572.
[Wu 2007] Wu, S.; Ding, S.; Zhou, R.; Li, Z. Comparative characterization of a recombinant Volvariella volvacea endoglucanase I (EG1) with its truncated catalytic core (EG1-CM), and their impact on the bio-treatment of cellulose-based fabrics (2007), J. Biotechnol., 130, 364-369.
[Jabbar 2008] Jabbar, A.; Rashid, M.H.; Javed, M.R.; Perveen, R.; Malana, M.A. Kinetics and thermodynamics of a novel endoglucanase (CMCase) from Gymnoascella citrina produced under solid-state condition (2008), J. Ind. Microbiol. Biotechnol., 35, 515-524.
[Kang 2007b] Kang, H.J.; Ishikawa, K. Analysis of active center in hyperthermophilic cellulase from Pyrococcus horikoshii (2007), J. Microbiol. Biotechnol., 17, 1249-1253.
[Liu 2006b] Liu, G.; Tang, X.; Tian, S.; Deng, X.; Xing, M. Improvement of the cellulolytic activity of Trichoderma reesei endoglucanase IV with an additional catalytic domain (2006), World J. Microbiol. Biotechnol., 22, 1301-1305.
[Koga 2008] Koga, J.; Baba, Y.; Shimonaka, A.; Nishimura, T.; Hanamura, S.; Kono, T. Purification and characterization of a new family 45 endoglucanase, STCE1, from Staphylotrichum coccosporum and its overproduction in Humicola insolens (2008), Appl. Environ. Microbiol., 74, 4210-4217.
[Shibuya 2008] Shibuya, H.; Kikuchi, T. Purification and characterization of recombinant endoglucanases from the pine wood nematode Bursaphelenchus xylophilus (2008), Biosci. Biotechnol. Biochem., 72, 1325-1332.
[Gray 2009] Gray, B.N.; Ahner, B.A.; Hanson, M.R. High-level bacterial cellulase accumulation in chloroplast-transformed tobacco mediated by downstream box fusions (2009), Biotechnol. Bioeng., 102, 1045-1054.
[Matsui 2008] Matsui, H.; Ban-Tokuda, T. Studies on carboxymethyl cellulase and xylanase activities of anaerobic fungal isolate CR4 from the bovine rumen (2008), Curr. Microbiol., 57, 615-619.
[Maurelli 2008] Maurelli, L.; Giovane, A.; Esposito, A.; Moracci, M.; Fiume, I.; Rossi, M.; Morana, A. Evidence that the xylanase activity from Sulfolobus solfataricus Oalpha is encoded by the endoglucanase precursor gene (sso1354) and characterization of the associated cellulase activity (2008), Extremophiles, 12, 689-700.
[Zhang 2009] Zhang, D.; Lax, A.R.; Raina, A.K.; Bland, J.M. Differential cellulolytic activity of native-form and C-terminal tagged-form cellulase derived from coptotermes formosanus and expressed in E. coli (2009), Insect Biochem. Mol. Biol., 39, 516-522.
[Robledo 2008] Robledo, M.; Jimenez-Zurdo, J.I.; Velazquez, E.; Trujillo, M.E.; Zurdo-Pineiro, J.L.; Ramirez-Bahena, M.H.; Ramos, B.; Diaz-Minguez, J.M.; Dazzo, F.; Martinez-Molina, E.; Mateos, P.F. Rhizobium cellulase CelC2 is essential for primary symbiotic infection of legume host roots (2008), Proc. Natl. Acad. Sci. USA, 105, 7064-7069.
[Thongekkaew 2008] Thongekkaew, J.; Ikeda, H.; Masaki, K.; Iefuji, H. An acidic and thermostable carboxymethyl cellulase from the yeast Cryptococcus sp. S-2: purification, characterization and improvement of its recombinant enzyme production by high cell-density fermentation of Pichia pastoris (2008), Protein Expr. Purif., 60, 140-146.
[Luo 2010] Luo, H.; Yang, J.; Yang, P.; Li, J.; Huang, H.; Shi, P.; Bai, Y.; Wang, Y.; Fan, Y.; Yao, B. Gene cloning and expression of a new acidic family 7 endo-beta-1,3-1,4-glucanase from the acidophilic fungus Bispora sp. MEY-1 (2010), Appl. Microbiol. Biotechnol., 85, 1015-1023.
[Cockburn 2010] Cockburn, D.W.; Vandenende, C.; Clarke, A.J. Modulating the pH-activity profile of cellulase by substitution: replacing the general base catalyst aspartate with cysteinesulfinate in cellulase A from Cellulomonas fimi (2010), Biochemistry, 49, 2042-2050.
[Ni 2010] Ni, J.; Takehara, M.; Watanabe, H. Identification of activity related amino acid mutations of a GH9 termite cellulase (2010), Biores. Technol., 101, 6438-6446.
[Liu 2010] Liu, Y.; Yoshida, M.; Kurakata, Y.; Miyazaki, T.; Igarashi, K.; Samejima, M.; Fukuda, K.; Nishikawa, A.; Tonozuka, T. Crystal structure of a glycoside hydrolase family 6 enzyme, CcCel6C, a cellulase constitutively produced by Coprinopsis cinerea (2010), FEBS J., 277, 1532-1542.
[Bao 2011] Bao, L.; Huang, Q.; Chang, L.; Zhou, J.; Lu, H. Screening and characterization of a cellulase with endocellulase and exocellulase activity from yak rumen metagenome (2011), J. Mol. Catal. B, 73, 104-110.
[El-Sersy 2010] El-Sersy, N.; Abd-Elnaby, H.; Abou-Elela, G.; Ibrahim, H.; El-Toukhy, N. Optimization, economization and characterization of cellulase produced by marine Streptomyces ruber (2010), Afr. J. Biotechnol., 9, 6355-6364.
[Ximenes 2011] Ximenes, E.; Kim, Y.; Mosier, N.; Dien, B.; Ladisch, M. Deactivation of cellulases by phenols (2011), Enzyme Microb. Technol., 48, 54-60.
[Graham 2011] Graham, J.E.; Clark, M.E.; Nadler, D.C.; Huffer, S.; Chokhawala, H.A.; Rowland, S.E.; Blanch, H.W.; Clark, D.S.; Robb, F.T. Identification and characterization of a multidomain hyperthermophilic cellulase from an archaeal enrichment (2011), Nat. Commun., 2, 375.
[Ando 2002] Ando, S.; Ishida, H.; Kosugi, Y.; Ishikawa, K. Hyperthermostable endoglucanase from Pyrococcus horikoshii (2002), Appl. Environ. Microbiol., 68, 430-433.
[Klose 2012] Klose, H.; Röder, J.; Girfoglio, M.; Fischer, R.; Commandeur, U. Hyperthermophilic endoglucanase for in planta lignocellulose conversion (2012), Biotechnol. Biofuels, 5, 63.
[Balasubramanian 2012] Balasubramanian, N.; Toubarro, D.; Teixeira, M.; Simos, N. Purification and biochemical characterization of a novel thermo-stable carboxymethyl cellulase from Azorean isolate Bacillus mycoides S122C (2012), Appl. Biochem. Biotechnol., 168, 2191-2204.
[Kupski 2014] Kupski, L.; Pagnussatt, F.A.; Buffon, J.G.; Furlong, E.B. Endoglucanase and total cellulase from newly isolated Rhizopus oryzae and Trichoderma reesei: production, characterization, and thermal stability (2014), Appl. Biochem. Biotechnol., 172, 458-468.
[Cheng 2012] Cheng, Y.; Ko, T.; Huang, J.; Wu, T.; Lin, C.; Luo, W.; Li, Q.; Ma, Y.; Huang, C.; Wang, A.; Liu, J.; Guo, R. Enhanced activity of Thermotoga maritima cellulase 12A by mutating a unique surface loop (2012), Appl. Microbiol. Biotechnol., 95, 661-669.
[Wang 2014] Wang, K.; Luo, H.; Bai, Y.; Shi, P.; Huang, H.; Xue, X.; Yao, B. A thermophilic endo-1,4-beta-glucanase from Talaromyces emersonii CBS394.64 with broad substrate specificity and great application potentials (2014), Appl. Microbiol. Biotechnol., 98, 7051-7060.
[Zin 2014] Zin, H.W.; Park, K.H.; Choi, T.J. Purification and characterization of a carboxymethyl cellulase from Artemia salina (2014), Biochem. Biophys. Res. Commun., 443, 194-199.
[McCleary 2014] McCleary, B.V.; Mangan, D.; Daly, R.; Fort, S.; Ivory, R.; McCormack, N. Novel substrates for the measurement of endo-1,4-beta-glucanase (endo-cellulase) (2014), Carbohydr. Res., 385, 9-17.
[Zhang 2012] Zhang, G.; Li, S.; Xue, Y.; Mao, L.; Ma, Y. Effects of salts on activity of halophilic cellulase with glucomannanase activity isolated from alkaliphilic and halophilic Bacillus sp. BG-CS10 (2012), Extremophiles, 16, 35-43.
[Rawat 2012] Rawat, R.; Tewari, L. Purification and characterization of an acidothermophilic cellulase enzyme produced by Bacillus subtilis strain LFS3 (2012), Extremophiles, 16, 637-644.
[Xia 2013] Xia, D.; Wei, Y.; Zhang, G.; Zhao, Q.; Zhang, Y.; Xiang, Z.; Lu, C. cDNA cloning, expression, and enzymatic activity of a novel endogenous cellulase from the beetle Batocera horsfieldi (2013), Gene, 514, 62-68.
[Balasubramanian 2014] Balasubramanian, N.; Simoes, N. Bacillus pumilus S124A carboxymethyl cellulase; a thermo stable enzyme with a wide substrate spectrum utility (2014), Int. J. Biol. Macromol., 67, 132-139.
[Kishishita 2015] Kishishita, S.; Fujii, T.; Ishikawa, K. Heterologous expression of hyperthermophilic cellulases of archaea Pyrococcus sp. by fungus Talaromyces cellulolyticus (2015), J. Ind. Microbiol. Biotechnol., 42, 137-141.
[Asha 2012] Asha, B.M.; Revathi, M.; Yadav, A.; Sakthivel, N. Purification and characterization of a thermophilic cellulase from a novel cellulolytic strain, Paenibacillus barcinonensis (2012), J. Microbiol. Biotechnol., 22, 1501-1509.
[Vu 2012] Vu, V.H.; Kim, K. Improvement of cellulase activity using error-prone rolling circle amplification and site-directed mutagenesis (2012), J. Microbiol. Biotechnol., 22, 607-613.
[Chen 2013] Chen, Z.; Pereira, J.H.; Liu, H.; Tran, H.M.; Hsu, N.S.; Dibble, D.; Singh, S.; Adams, P.D.; Sapra, R.; Hadi, M.Z.; Simmons, B.A.; Sale, K.L. Improved activity of a thermophilic cellulase, Cel5A, from Thermotoga maritima on ionic liquid pretreated switchgrass (2013), PLoS ONE, 8, e79725.
[Deka 2013] Deka, D.; Jawed, M.; Goyal, A. Purification and characterization of an alkaline cellulase produced by Bacillus subtilis (AS3) (2013), Prep. Biochem. Biotechnol., 43, 256-270.
[Dipasquale 2014] Dipasquale, L.; Romano, I.; Picariello, G.; Calandrelli, V.; Lama, L. Characterization of a native cellulase activity from an anaerobic thermophilic hydrogen-producing bacterium Thermosipho sp. strain 3 (2014), Ann. Microbiol., 64, 1493-1503.
[Mehboob 2014] Mehboob, N.; Asad, M.J.; Asgher, M.; Gulfraz, M.; Mukhtar, T.; Mahmood, R.T. Exploring thermophilic cellulolytic enzyme production potential of Aspergillus fumigatus by the solid-state fermentation of wheat straw (2014), Appl. Biochem. Biotechnol., 172, 3646-3655.
[Kim 2016a] Kim, S.C.; Kang, S.H.; Choi, E.Y.; Hong, Y.H.; Bok, J.D.; Kim, J.Y.; Lee, S.S.; Choi, Y.J.; Choi, I.S.; Cho, K.K. Cloning and characterization of an endoglucanase gene from Actinomyces sp. Korean Native Goat 40 (2016), Asian-Australas. J. Anim. Sci., 29, 126-133.
[Yu 2015] Yu, H.; Li, X. Alkali-stable cellulase from a halophilic isolate, Gracilibacillus sp. SK1 and its application in lignocellulosic saccharification for ethanol production (2015), Biomass Bioenergy, 81, 19-25.
[Jain 2015a] Jain, K.K.; Bhanja Dey, T.; Kumar, S.; Kuhad, R.C. Production of thermostable hydrolases (cellulases and xylanase) from Thermoascus aurantiacus RCKK: a potential fungus (2015), Bioprocess Biosyst. Eng., 38, 787-796.
[Gaur 2015] Gaur, R.; Tiwari, S. Isolation, production, purification and characterization of an organic-solvent-thermostable alkalophilic cellulase from Bacillus vallismortis RG-07 (2015), BMC Biotechnol., 15, 19.
[Chong 2014a] Chong, B.F.; Harrison, M.D.; OHara, I.M. Stability of endoglucanases from mesophilic fungus and thermophilic bacterium in acidified polyols (2014), Enzyme Microb. Technol., 61-62, 55-60.
[Leis 2015] Leis, B.; Heinze, S.; Angelov, A.; Pham, V.T.; Thuermer, A.; Jebbar, M.; Golyshin, P.N.; Streit, W.R.; Daniel, R.; Liebl, W. Functional screening of hydrolytic activities reveals an extremely thermostable cellulase from a deep-sea archaeon (2015), Front. Bioeng. Biotechnol., 3, 95.
[Wang 2015] Wang, M.; Lai, G.L.; Nie, Y.; Geng, S.; Liu, L.; Zhu, B.; Shi, Z.; Wu, X.L. Synergistic function of four novel thermostable glycoside hydrolases from a long-term enriched thermophilic methanogenic digester (2015), Front. Microbiol., 6, 509.
[Kim 2016b] Kim, S.J.; Joo, J.E.; Jeon, S.D.; Hyeon, J.E.; Kim, S.W.; Um, Y.S.; Han, S.O. Enhanced thermostability of mesophilic endoglucanase Z with a high catalytic activity at active temperatures (2016), Int. J. Biol. Macromol., 86, 269-276.
[Kowsalya 2014] Kowsalya, R.; Gurusamy, R. Optimization, purification and characterization of thermostable cellulase from Bacillus subtilis KG10 isolated from virgin forest of Kovai Kutralam, Coimbatore, India (2014), Int. J. Pharm. Bio. Sci., 5, B432-B448.
[Manavalan 2015] Manavalan, T.; Manavalan, A.; Thangavelu, K.P.; Heese, K. Characterization of a novel endoglucanase from Ganoderma lucidum (2015), J. Basic Microbiol., 55, 761-771.
[Huy 2016a] Huy, N.D.1; Nguyen, C.L.; Park, H.S.; Loc, N.H.; Choi, M.S.; Kim, D.H.; Seo, J.W.; Park, S.M. Characterization of a novel manganese dependent endoglucanase belongs in GH family 5 from Phanerochaete chrysosporium (2016), J. Biosci. Bioeng., 121, 154-159.
[Zafar 2014] Zafar, M.; Ahmed, S.; Khan, M.I.; Jamil, A. Recombinant expression and characterization of a novel endoglucanase from Bacillus subtilis in Escherichia coli (2014), Mol. Biol. Rep., 41, 3295-3302.
[Kadowaki 2015] Kadowaki, M.A.; Camilo, C.M.; Muniz, A.B.; Polikarpov, I. Functional characterization and low-resolution structure of an endoglucanase Cel45A from the filamentous fungus Neurospora crassa OR74A: thermostable enzyme with high activity toward lichenan and beta-glucan (2015), Mol. Biotechnol., 57, 574-588.
[Xu 2015b] Xu, X.; Li, J.; Zhang, W.; Huang, H.; Shi, P.; Luo, H.; Liu, B.; Zhang, Y., Zhang, Z., Fan, Y.; Yao, B. A neutral thermostable beta-1,4-glucanase from Humicola insolens Y1 with potential for applications in various industries (2015), PLoS One, 10, e0124925.
[Zhang 2015b] Zhang, J.; Shi, H.; Xu, L.; Zhu, X.; Li, X. Site-directed mutagenesis of a hyperthermophilic endoglucanase Cel12B from Thermotoga maritima based on rational design (2015), PLoS ONE, 10, e0133824.
[Liu 2015] Liu, Y.; Dun, B.; Shi, P.; Ma, R.; Luo, H.; Bai, Y.; Xie, X.; Yao, B. A novel GH7 endo-beta-1,4-glucanase from Neosartorya fischeri P1 with good thermostability, broad substrate specificity and potential application in the brewing industry (2015), PLoS ONE, 10, e0137485.
[Woo 2014] Woo, M.H.; Chang, Y.H.; Lee, H.S.; Pak, P.J.; Kim, J.S.; Chung, N. First thermostable endo-beta-1,4-glucanase from newly isolated Xanthomonas sp. EC102 (2014), Protein J., 33, 110-117.
[Okano 2015] Okano, H.; Kanaya, E.; Ozaki, M.; Angkawidjaja, C.; Kanaya, S. Structure, activity, and stability of metagenome-derived glycoside hydrolase family 9 endoglucanase with an N-terminal Ig-like domain (2015), Protein Sci., 24, 408-419.
[Zhao 2015] Zhao, C.; Lu, X.; Deng, Y.; Huang, Y.; Liu, B. Purification and characterization of thermostable cellulase from consortium XM70 in terrestrial hot spring with sugarcane bagasse (2015), Trop. J. Pharm. Res., 14, 591-598.
[Shrestha 2015] Shrestha, P.; Ibanez, A.B.; Bauer, S.; Glassman, S.I.; Szaro, T.M.; Bruns, T.D.; Taylor, J,W. Fungi isolated from Miscanthus and sugarcane: biomass conversion, fungal enzymes, and hydrolysis of plant cell wall polymers (2015), Biotechnol. Biofuels, 8, 38.
[Zhao 2012] Zhao, J.; Shi, P.; Li, Z.; Yang, P.; Luo, H., Bai, Y., Wang, Y.; Yao, B. Two neutral thermostable cellulases from Phialophora sp. G5 act synergistically in the hydrolysis of filter paper (2012), Bioresour. Technol., 121, 404-410.
[Raza 2009] Raza, M.; Shafiq-Ur-Rehma, S. Production and characterization of endo-beta-1,4-glucanase from thermophilic fungus (2009), Afr. J. Biotechnol., 8, 3297-3302 .
[Kvesitadze 1995] Kvesitadze, E.; Lomitashvili, T.; Khutsishvili, M.; Lamed, R.; Bayer, E. Isolation and properties of a thermostable endoglucanase from a thermophilic mutant strain of Thielavia terrestris (1995), Appl. Biochem. Biotechnol., 50, 137-143 .
[Merzlov 2015] Merzlov, D.A.; Zorov, I.N.; Dotsenko, G.S.; Denisenko, Y.A.; Rozhkova, A.M.; Satrutdinov, A.D.; Rubtsova, E.A.; Kondratieva, E.G.; Sinitsyn, A.P. Properties of enzyme preparations and homogeneous enzymes - endoglucanases EG2 Penicillium verruculosum and LAM Myceliophthora thermophila (2015), Biochemistry (Moscow), 80, 473-482 .
[Takashima 1996] Takashima, S.; Nakamura, A.; Masaki, H.; Uozumi, T. Purification and characterization of cellulases from Humicola grisea (1996), Biosci. Biotechnol. Biochem., 60, 77-82 .
[Margaritis 1981] Margaritis, A.; Creese, E. Thermal stability characteristics of cellulase enzymes produced by Sporotrichum thermophile (1981), Biotechnol. Lett., 3, 471-476 .
[Dave 2015] Dave, B.; Sudhir, A.; Subramanian, R. Purification and properties of an endoglucanase from Thermoascus aurantiacus (2015), Biotechnol. Rep., 6, 85-90 .
[Moretti 2012] Moretti, M.M.; Bocchini-Martins, D.A.; Silva, R.D.; Rodrigues, A.; Sette, L.D.; Gomes, E. Selection of thermophilic and thermotolerant fungi for the production of cellulases and xylanases under solid-state fermentation (2012), Braz. J. Microbiol., 43, 1062-1071 .
[Arifoglu 2000] Arifoglu, N.; Oegel, Z.B. Avicel-adsorbable endoglucanase production by the thermophilic fungus Scytalidium thermophilum type culture Torula thermophila (2000), Enzyme Microb. Technol., 27, 560-569 .
[Kaur 2006] Kaur, J.; Chadha, B.; Saini, H. Regulation of cellulase production in two thermophilic fungi Melanocarpus sp. MTCC 3922 and Scytalidium thermophilum MTCC 4520 (2006), Enzyme Microb. Technol., 38, 931-936 .
[Silva 2013] Silva, J.C.; Guimaraes, L.H.; Salgado, J.C.; Furriel, R.P.; Polizeli, M.L.; Rosa, J.C.; Jorge, J.A. Purification and biochemical characterization of glucose-cellobiose-tolerant cellulases from Scytalidium thermophilum (2013), Folia Microbiol. (Praha), 58, 561-568 .
[de Cassia Pereira 2015] de Cassia Pereira, J.; Paganini Marques, N.; Rodrigues, A.; Brito de Oliveira, T.; Boscolo, M.; da Silva, R.; Gomes, E.; Bocchini Martins, D.A. Thermophilic fungi as new sources for production of cellulases and xylanases with potential use in sugarcane bagasse saccharification (2015), J. Appl. Microbiol., 118, 928-939 .
[Huy 2016b] Huy, N.D.; Nguyen, C.L.; Park, H.S.; Loc, N.H.; Choi, M.S.; Kim, D.H.; Seo, J.W.; Park, S.M. Characterization of a novel manganese dependent endoglucanase belongs in GH family 5 from Phanerochaete chrysosporium (2016), J. Biosci. Bioeng., 121, 154-159 .
[Datta 2010] Datta, S.; Holmes, B.; Park, J.; Chen, Z.; Dibble, D.; Hadi, M.; Blanch, H.; Simmons, B.; Sapra, R. Ionic liquid tolerant hyperthermophilic cellulases for biomass pretreatment and hydrolysis (2010), Green Chem., 12, 338-345 .
[Chen 2018a] Chen, X.; Li, W.; Ji, P.; Zhao, Y.; Hua, C.; Han, C. Engineering the conserved and noncatalytic residues of a thermostable beta-1,4-endoglucanase to improve specific activity and thermostability (2018), Sci. Rep., 8, 2954 .
[Cheng 2016] Cheng, J.; Huang, S.; Jiang, H.; Zhang, Y.; Li, L.; Wang, J.; Fan, C. Isolation and characterization of a non-specific endoglucanase from a metagenomic library of goat rumen (2016), World J. Microbiol. Biotechnol., 32, 1-8 .
[Ul Haq 2015] Ul Haq, I.; Muneer, B.; Hussain, Z.; Khan, M.; Afzal, S.; Majeed, S.; Akram, F.; Akmal, S. Thermodynamic and saccharification analysis of cloned GH12 endo-1,4-beta-glucanase from Thermotoga petrophila in a mesophilic host (2015), Protein Pept. Lett., 22, 785-794 .
[Cha 2018] Cha, J.H.; Yoon, J.J.; Cha, C.J. Functional characterization of a thermostable endoglucanase belonging to glycoside hydrolase family 45 from Fomitopsis palustris (2018), Appl. Microbiol. Biotechnol., 102, 6515-6523 .
[de Araujo 2019] de Araujo, E.A.; de Oliveira Neto, M.; Polikarpov, I. Biochemical characterization and low-resolution SAXS structure of two-domain endoglucanase BlCel9 from Bacillus licheniformis (2019), Appl. Microbiol. Biotechnol., 103, 1275-1287 .
[Prajapati 2018] Prajapati, B.P.; Kumar Suryawanshi, R.; Agrawal, S.; Ghosh, M.; Kango, N. Characterization of cellulase from Aspergillus tubingensis NKBP-55 for generation of fermentable sugars from agricultural residues (2018), Biores. Technol., 250, 733-740 .
[Zanchetta 2018] Zanchetta, A.; Dos Santos, A.C.F.; Ximenes, E.; da Costa Carreira Nunes, C.; Boscolo, M.; Gomes, E.; Ladisch, M.R. Temperature dependent cellulase adsorption on lignin from sugarcane bagasse (2018), Biores. Technol., 252, 143-149 .
[Silva 2018] Silva, T.P.; de Albuquerque, F.S.; Dos Santos, C.W.V.; Franco, M.; Caetano, L.C.; Pereira, H.J.V. Production, purification, characterization and application of a new halotolerant and thermostable endoglucanase of Botrytis ricini URM 5627 (2018), Biores. Technol., 270, 263-269 .
[Nath 2019] Nath, P.; Dhillon, A.; Kumar, K.; Sharma, K.; Jamaldheen, S.B.; Moholkar, V.S.; Goyal, A. Development of bi-functional chimeric enzyme (CtGH1-L1-CtGH5-F194A) from endoglucanase (CtGH5) mutant F194A and ?-1,4-glucosidase (CtGH1) from Clostridium thermocellum with enhanced activity and structural integrity (2019), Biores. Technol., 282, 494-501 .
[Daas 2018] Daas, M.J.A.; Nijsse, B.; van de Weijer, A.H.P.; Groenendaal, B.W.A.J.; Janssen, F.; van der Oost, J.; van Kranenburg, R. Engineering Geobacillus thermodenitrificans to introduce cellulolytic activity; expression of native and heterologous cellulase genes (2018), BMC Biotechnol., 18, 42 .
[Berto 2019] Berto, G.L.; Velasco, J.; Tasso Cabos Ribeiro, C.; Zanphorlin, L.M.; Noronha Domingues, M.; Tyago Murakami, M.; Polikarpov, I.; de Oliveira, L.C.; Ferraz, A.; Segato, F. Functional characterization and comparative analysis of two heterologous endoglucanases from diverging subfamilies of glycosyl hydrolase family 45 (2019), Enzyme Microb. Technol., 120, 23-35 .
[Khalili Ghadikolaei 2018] Khalili Ghadikolaei, K.; Gharechahi, J.; Haghbeen, K.; Akbari Noghabi, K.; Hosseini Salekdeh, G.; Shahbani Zahiri, H. A cold-adapted endoglucanase from camel rumen with high catalytic activity at moderate and low temperatures an anomaly of truly cold-adapted evolution in a mesophilic environment (2018), Extremophiles, 22, 315-326 .
[Li 2018a] Li, Z.; Pei, X.; Zhang, Z.; Wei, Y.; Song, Y.; Chen, L.; Liu, S.; Zhang, S.H. The unique GH5 cellulase member in the extreme halotolerant fungus Aspergillus glaucus CCHA is an endoglucanase with multiple tolerance to salt, alkali and heat prospects for straw degradation applications (2018), Extremophiles, 22, 675-685 .
[Basit 2018] Basit, A.; Liu, J.; Miao, T.; Zheng, F.; Rahim, K.; Lou, H.; Jiang, W. Characterization of two endo-beta-1, 4-xylanases from Myceliophthora thermophila and their saccharification efficiencies, synergistic with commercial cellulase (2018), Front. Microbiol., 9, 233 .
[Chen 2018b] Chen, C.C.; Gao, G.J.; Kao, A.L.; Tsai, Z.C. Bi-functional fusion enzyme (EG-M-Xyn)EG-M-Xyn displaying endoglucanase and xylanase activities and its utility in improving lignocellulose degradation (2018), Int. J. Biol. Macromol., 111, 722-729 .
[Hua 2018] Hua, C.; Li, W.; Han, W.; Wang, Q.; Bi, P.; Han, C.; Zhu, L. Characterization of a novel thermostable GH7 endoglucanase from Chaetomium thermophilum capable of xylan hydrolysis (2018), Int. J. Biol. Macromol., 117, 342-349 .
[Bashirova 2019] Bashirova, A.; Pramanik, S.; Volkov, P.; Rozhkova, A.; Nemashkalov, V.; Zorov, I.; Gusakov, A.; Sinitsyn, A.; Schwaneberg, U.; Davari, M.D. Disulfide bond engineering of an endoglucanase from Penicillium verruculosum to improve its thermostability (2019), Int. J. Mol. Sci., 20, E1602 .
[Dos Santos 2018] Dos Santos, Y.Q.; de Veras, B.O.; de Franca, A.F.J.; Gorlach-Lira, K.; Velasques, J.; Migliolo, L.; Dos Santos, E.A. A new salt-tolerant thermostable cellulase from a marine Bacillus sp. strain (2018), J. Microbiol. Biotechnol., 28, 1078-1085 .
[Boyce 2018] Boyce, A.; Walsh, G. Expression and characterisation of a thermophilic endo-1,4-beta-glucanase from Sulfolobus shibatae of potential industrial application (2018), Mol. Biol. Rep., 45, 2201-2211 .
[Li 2018b] Li, W.; Ji, P.; Zhou, Q.; Hua, C.; Han, C. Insights into the synergistic biodegradation of waste papers using a combination of thermostable endoglucanase and cellobiohydrolase from Chaetomium thermophilum (2018), Mol. Biotechnol., 60, 49-54 .
[Pothula 2019] Pothula, R.; Shirley, D.; Perera, O.P.; Klingeman, W.E.; Oppert, C.; Abdelgaffar, H.M.Y.; Johnson, B.R.; Jurat-Fuentes, J.L. The digestive system in Zygentoma as an insect model for high cellulase activity (2019), PLoS ONE, 14, e0212505 .
[Li 2018c] Li, L.; Huang, C.; Zhao, F.; Deng, T.; Lin, Y.; Zheng, S.; Liang, S.; Han, S. Improved production and characterization of Volvariella volvacea endoglucanase 1 expressed in Pichia pastoris (2018), Protein Expr. Purif., 152, 107-113 .